Organism: Homo sapiens
Source: CollecTRI
Content: signed transcription factor to target gene interactions collected from curated and text-mined resources

Activated targets (7):
- ANGPTL2 (angiopoietin like 2): GEREDB; PMID 20080567
- CDH1 (cadherin 1): ExTRI (sign from the factor's usual mode); PMID 25025961
- CXCL8 (C-X-C motif chemokine ligand 8): GEREDB; PMID 20080567
- FGF2 (fibroblast growth factor 2): GEREDB; PMID 20080567
- NCAM1 (neural cell adhesion molecule 1): ExTRI (sign from the factor's usual mode); PMID 1347944
- REN (renin): ExTRI, NTNU curated (sign from the factor's usual mode); PMID 21428455
- VEGFA (vascular endothelial growth factor A): GEREDB; PMID 20080567

Transcription factor: HOXB9 (homeobox B9)
